MNXR95985: R group artificial flux

Reaction: 4 eicosanoyl-CoA = 5 R group 2 Coenzyme A homo sapiens
Not balanced or not checked.
Compounds:
- eicosanoyl-CoA (MNXM1103962; chebi:57380), C41H70N7O17P3S, charge -4, SMILES CCCCCCCCCCCCCCCCCCCC(=O)SCCNC(=O)CCNC(=O)[C@H](O)C(C)(C)COP(=O)([O-])OP(=O)([O-])OC[C@H]1O[C@@H](N2C=NC3=C2N=CN=C3N)[C@H](O)[C@@H]1OP(=O)([O-])[O-]
- R group 2 Coenzyme A homo sapiens (MNXM2278; biggM:R2coa_hs), C22H31N7O17P3S*, charge -4, SMILES [*]C(=O)SCCNC(=O)CCNC(=O)[C@H](O)C(C)(C)COP(=O)([O-])OP(=O)([O-])OC[C@H]1O[C@@H](N2C=NC3=C2N=CN=C3N)[C@H](O)[C@@H]1OP(=O)([O-])[O-]

The same reaction in each source database:
- BiGG ARTFR207 (R group artificial flux): 1.25 R group 2 Coenzyme A homo sapiens = Arachidyl coenzyme A
